Using MOLI to make predictions for PDX/patient inputs during external validation
MOLI: multi-omics late integration with deep neural networks for drug response prediction. Hossein Sharifi-Noghabi, et al. Bioinformatics. 2019 Jul;35(14):i501-i509. PMC6612815, F2

(A) Using MOLI to make predictions for PDX/patient inputs during external validation. (B) Combining targeted drugs that target the same pathway or molecule to make a pan-drug training dataset for MOLI
